Bialaphos biosynthesis: steps and enzymes across species

Class: Secondary metabolite biosynthesis. Curated in 2 organisms.

Members:
- Phosphoenolpyruvate phosphomutase (EC 5.4.2.9), 2 proteins: phosphoenolpyruvate + H(+) = 3-phosphonopyruvate
- Phosphonopyruvate decarboxylase (EC 4.1.1.82), 2 proteins: 3-phosphonopyruvate + H(+) = phosphonoacetaldehyde + CO2
- 2-phosphinomethylmalate synthase (EC 2.3.3.18), 1 protein: 3-(hydrohydroxyphosphoryl)pyruvate + acetyl-CoA + H2O = phosphinomethylmalate + CoA + H(+)
- Acetyl-hydrolase (EC 3.1.1.-), 1 protein
- Carboxyvinyl-carboxyphosphonate phosphorylmutase (EC 2.7.8.23), 1 protein: 1-carboxyvinyl carboxyphosphonate + H(+) = 3-(hydrohydroxyphosphoryl)pyruvate + CO2
- 2-hydroxyethylphosphonate dioxygenase (EC 1.13.11.72), 1 protein: 2-hydroxyethylphosphonate + O2 = hydroxymethylphosphonate + formate + H(+)
- Phosphonoacetaldehyde reductase (EC 1.1.1.309), 1 protein: 2-hydroxyethylphosphonate + NAD(+) = phosphonoacetaldehyde + NADH + H(+)
- Phosphonoformate cytidylyltransferase (EC 2.7.7.93), 1 protein: phosphonoformate + CTP = CMP-5'-phosphonoformate + diphosphate
- Phosphinothricin tripeptide synthetase PhsB (EC 6.2.1.67), 1 protein: holo-[peptidyl-carrier protein] + L-alanine + ATP = L-alanyl-[peptidyl-carrier protein] + AMP + diphosphate
- Phosphinothricin tripeptide synthetase PhsC (EC 6.2.1.67), 1 protein: holo-[peptidyl-carrier protein] + L-alanine + ATP = L-alanyl-[peptidyl-carrier protein] + AMP + diphosphate
- Phosphinomethylmalate isomerase (EC 4.2.1.166), 1 protein: phosphinomethylmalate = phosphinomethylisomalate; phosphinomethylmalate = 2-(phosphinatomethylidene)butanedioate + H2O; 2-(phosphinatomethylidene)butanedioate + H2O = phosphinomethylisomalate
